MNXR106249: Prostaglandin-f1alpha exchange

Reaction: prostaglandin F1alpha [side 1] = prostaglandin F1alpha [side 2]
Mass and charge balanced. Transport between compartments.

The same reaction in each source database:
- BiGG EX_HC02214_e (Prostaglandin-f1alpha exchange): Prostaglandin-f1alpha [model boundary] = Prostaglandin-f1alpha [extracellular]
- BiGG r2365 (Organic anion transporter 5 Utilized transport): Prostaglandin-f1alpha [cytosol] = Prostaglandin-f1alpha [extracellular]
- VMH r2365: prostaglandin-f1alpha [extracellular] => prostaglandin-f1alpha [cytosol]
